ZBTB34
Organism: Homo sapiens
Identifier: Q8NCN2
Protein name: Zinc finger and BTB domain-containing protein 34

Regulation collected from pathway and interaction resources:
Binding partners, no direction known: BACH2 [HINT, HuRI, IntAct; PMID 33961781, 32296183]; TDRKH [HINT, HuRI, IntAct; PMID 33961781, 32296183]

Intercellular roles and location: intracellular